EC 3.5.4.1: cytosine deaminase (BRENDA) (part 3 of 5)
Reaction: cytosine + H2O = Uracil + NH3

Protein in Saccharomyces cerevisiae: baker's yeast [Ipata 1971, Balestreri 1973, Holldorf 1974, Sakai 1975a, Sakai 1975b, Kornblatt 1986, Katsuragi 1986b, Yu 1991, Kim 1998]; baker's yeast; type Y [Yu 1976a]; studied in [Ipata 1978, West 1982, West 1988, Erbs 1997, Yu 1998, Hsu 2003, Ireton 2004, Yao 2005a, Yao 2005b, O'Brien 2006, Yao 2007, Ou-Yang 2006, Lee 2006, Zamboni 2008, Chen 2007, Yao 2006, Maier 2006, Park 2009, Wang 2012, Kucerova 2011]; FCY1 (Q12178) [Ko 2003, Xing 2008, Matsubara 2008, Stolworthy 2008, Xu 2007, Zhao 2017, Blacklock 2018, Leonhardt 2019]; FCY1 (Q12178) (gene FCY1) [Fogar 2007]; FCY1 (Q12178) (recombinant protein) [Mallano 2008, Kucerova 2008]
Reaction and mechanism in Saccharomyces cerevisiae: cytosine + H2O = uracil + NH3 (active site architecture and substrate binding, catalytic mechanism) [Ko 2003]; cytosine + H2O = uracil + NH3 (E64 side-chain carboxyl group acts as proton shuttle between the Zn-bound water molecule and cytosine. In course of reaction, cytosine reorients to favor nucleophilic attack by a Zn-bound hydroxide. F114 may be important for reactant binding and product release) [Yao 2005b]
Natural substrates and products in Saccharomyces cerevisiae: cytosine + H2O -> uracil + NH3 [Ipata 1971, Balestreri 1973, Holldorf 1974, Sakai 1975a, Sakai 1975b, Yu 1976a, Ipata 1978, West 1982, West 1988, Kornblatt 1986, Katsuragi 1986b, Yu 1991, Erbs 1997, Yu 1998, Kim 1998, Hsu 2003, O'Brien 2006, Xing 2008, Yao 2007, Ou-Yang 2006, Chen 2007, Matsubara 2008, Yao 2006, Xu 2007, Kucerova 2008]; cytosine + H2O -> uracil + NH3 [Park 2009]; 5-fluorocytosine + H2O -> 5-fluorouracil + NH3 (activation of the prodrug 5-fluorocytosine to the anticander drug 5-fluorouracil) [Hsu 2003]; 5-methylcytosine + H2O -> thymine + NH3 [Hsu 2003]; 5-fluorocytosine + H2O -> 5-fluorouracil + NH3 (activation of the prodrug by the recombinant fusion enzyme, overview) [Ou-Yang 2006]; cytosine deaminase gene therapy combined with radiation treatment in breast cancer is evaluated in a 4T1murine breast carcinoma model, overview [Ou-Yang 2006]; the cytosine deaminase gene acts as a suicide gene by catalyzing the conversion of 5-fluorocytosine to cytotoxic 5-fluorouracil, fusion of the HSV-1 tegument protein vp22 to cytosine deaminase confers enhanced bystander effect and increased therapeutic benefit in cancer gene therapy of gliosarcoma cells and murine 9L tumors, overview [Lee 2006]; 5-fluorocytosine + H2O -> 5-fluorouracil + NH3 (recombinant enzyme in gene therapy in human glioblastoma cell lines Y87-1 and Y87-2) [Chen 2007]; cytosine deaminase/5-fluorocytosine exposure induces bystander and radiosensitization effects in hypoxic glioblastoma cell lines Y87-1 and Y87-2 in vitro, overview [Chen 2007]; 5-fluorocytosine + H2O -> 5-fluorouracil + NH3 (inside a cell, cytosine and 5-fluorocytosine compete for the active site of the enzyme) [Stolworthy 2008]; cytosine + H2O -> uracil + NH3 (the enzyme is a pyrimidine salvage pathway enzyme, inside a cell, cytosine and 5-fluorocytosine compete for the active site of the enzyme) [Stolworthy 2008]; 5-fluorocytosine + H2O -> 5-fluorouracil + NH3 (recombinant protein of cytosine deaminase used as antigen for biopanning approach, antibody-directed enzyme-prodrug therapy (GDEPT/ADEPT), binding of specific single chain fragment variable (scFv) with cytosine deaminase does not interfere with enzyme activity) [Mallano 2008]
Substrates and products in Saccharomyces cerevisiae: 5-methylcytosine + H2O -> thymine + NH3 [Ipata 1971, Holldorf 1974, Sakai 1975a, Sakai 1975b, Yu 1976a, Ipata 1978, Yu 1991, Yu 1998, Kim 1998, Ko 2003]; 5-bromocytosine + H2O -> 5-bromouracil + NH3 [Holldorf 1974, Kornblatt 1986]; 5-chlorocytosine + H2O -> 5-chlorouracil + NH3 [Holldorf 1974]; 5-fluorocytosine + H2O -> 5-fluorouracil + NH3 [Holldorf 1974, West 1982, West 1988, Katsuragi 1986b, Yu 1991, Yu 1998, Kim 1998, Hsu 2003, Ko 2003, Chen 2007, Park 2009, Wang 2012, Kucerova 2011, Leonhardt 2019]; 5-iodocytosine + H2O -> 5-iodouracil + NH3 [Holldorf 1974]; cytosine + H2O -> uracil + NH3 [Ko 2003, Yao 2005a, Stolworthy 2008, Zhao 2017]; 5-fluorocytosine + H2O -> 5-fluorouracil + NH3 (release of 5-fluorouracil is rate-limiting and may involve multiple steps) [Yao 2005a]; 5-fluorocytosine + H2O -> 5-fluorouracil + NH3 (activation of the prodrug, the cytosine deaminase gene is an alternative gene for negative selection producing the toxic metabolite 5-fluorouracil, sensitivity of cells to 5-FU can be further increased by expression of uracil phosphoribosyltransferase, which catalyzes the conversion of 5-FU to 5-fluorouridine monophosphate) [O'Brien 2006]; 5-fluorocytosine + H2O -> 5-fluorouracil + NH3 (recombinant enzyme in gene therapy, expression analysis in transgenic mice with xenograft tumors, optical imaging technologies) [Xing 2008]; cytosine + H2O -> uracil + NH3 (molecular dynamics study of the ligand release path in yeast cytosine deaminase, the active site is well protected by the C-terminal helix, residues 150158, and F-114 loop, residues 111117, substrate binding structure, overview) [Yao 2007]; 5-fluorocytosine + H2O -> 5-fluorouracil + NH3 (activation of the prodrug) [Ou-Yang 2006]; 5-fluorocytosine + H2O -> 5-fluorouracil + NH3 (activation of the prodrug to the cytotoxic drug in cancer therapy by recombinant enzyme in melanoma cells, leads to increased 5-fluorouracil-mediated cell killing, overview) [Zamboni 2008]; cytosine + H2O -> uracil + NH3 (product: uracil binding structure at the active site, analysis by ab initio ONIOM-MD simulations showing that uracil is strongly perturbed by Ile33, which sandwiches uracil with His62, through the steric contact due to the thermal motion, detailed overview) [Matsubara 2008]; 5-fluorocytosine + H2O -> 5-fluorouracil + NH3 (activation of the prodrug, 5-fluorouracil is an inhibitor of DNA synthesis and RNA function) [Stolworthy 2008]; 5-fluorocytosine + H2O -> 5-fluorouracil + NH3 (activation of the prodrug, product release is the rate-limiting step during the activation to the anticancer drug 5-fluorouracil) [Yao 2006]
Substrates and products in Saccharomyces cerevisiae: cytosine + H2O -> uracil + NH3 (the cytosine deamination proceeds via a sequential mechanism involving the protonation of the N3 of cytosine, a nucleophilic attack on C4 by the Zn-coordinated hydroxide, and the cleavage of the C4-N4 bond, combined two-layer ONIOM quantum chemical-molecular dynamics study, method, development, overview) [Yao 2006]; pyrimidin-2-one + H2O -> (4R)-hydroxyl-3,4-dihydropyrimidine + ? (stabilization of a transition-state analogue at the active site of cytosine deaminase with importance of proton transfer from the Zn hydroxide group to Glu64 during the nucleophilic attack, quantum mechanical/molecular mechanical molecular dynamics and free energy simulations, active site structure, overview) [Xu 2007]; 5-fluorocytosine + H2O -> 5-fluorouracil + NH3 (reaction of cytosine deaminase, the uracil phosphoribosyl transferase part in a chimeric bifunctional enzyme converts 5-fluorouracil into 5-fluoro-UMP, which is a precursor for the cell toxic 5-fluoro-UTP, used for negative selection of transgenic Plasmodium falciparum parasites) [Maier 2006]; 5-fluorocytosine + H2O -> 5-fluorouracil + NH3 (activation of the prodrug to the cytotoxic drug in cancer therapy, gene therapy with the FCY1 gene, encoding the enzyme, alone is not effective in treatement of pancreatic cancer, co-expression with uracil phosphoribosyltranferase encoding gene FUR1, as fusion enzyme, can confer sensitivity to 5-fluorouracil to some pancreatic cancer cells, but not to all, thus it might also not be an effective therapy in pancreatic cancer, overview) [Fogar 2007]; 5-fluorocytosine + H2O -> 5-fluorouracil + NH3 (recombinant cytosine deaminase in gene therapy, expression and function in transgenic cell lines and xenograft tumors) [Kucerova 2008]; the rate-determining step of the reaction concerns the breaking of the product-metal binding state and has a barrier of about 18 kcal/mol. The protonation of cytosine by Glu64 in the substrate binding stage as well as the product transport step are also important and influence the whole catalytic efficiency, due to their considerable barriers (12-13 kcal/mol). The driving force for the overall enzymatic reaction likely comes from the reactant delivery to the active site of the protein [Zhao 2017]
Metals and ions in Saccharomyces cerevisiae: Zn2+ (1 metal ion is tightly bound to the active site, binding structure modeling, Fourier mapping) [Ko 2003]; Zn2+ (ligands are two cysteines, a histidine, and one water molecule) [Yao 2005b]; Zn2+ (residues His62, Cys91, and Cys94 are very important in coordinating the zinc cation) [Zhao 2017]
Activators (+) in Saccharomyces cerevisiae: during hypoxia in Y87-1 and Y87-2 cells, a hypoxia-responsive element regulates expression of the cytosine deaminase gene and facilitates the conversion of 5-fluorocytosine to 5-fluorouracil [Chen 2007]
Inhibitors (-) in Saccharomyces cerevisiae: CDP [Ipata 1971, Balestreri 1973, Ipata 1978]; CMP [Ipata 1971, Balestreri 1973, Ipata 1978]; CTP [Ipata 1971, Ipata 1978]; cytidine [Ipata 1971, Ipata 1978]; GDP [Ipata 1971, Ipata 1978]; GMP [Ipata 1971, Ipata 1978]; GTP [Ipata 1971, Ipata 1978]; guanosine [Ipata 1971, Ipata 1978]; p-mercuribenzoate (0.3 mM, 50% inhibition) [Ipata 1971]; thymidine [Ipata 1971, Ipata 1978]; TTP [Ipata 1971]; dTTP [Ipata 1978]; 2-pyrimidinone [Kornblatt 1986]; 5-bromo-2-pyrimidinone [Kornblatt 1986]; o-phenanthroline [Yu 1991, Yu 1998, Kim 1998]; 2-hydroxypyrimidine [Hsu 2003]; 2-hydroxypyrimidine (binding structure modeling, inhibition mechanism, acts as a transition state analogue) [Ko 2003]; 5-fluoro-1H-pyrimidin-2-one (19F NMR experiments show that binding of the inhibitor 5-fluoro-1H-pyrimidin-2-one (5FPy) to the wild-type yCD causes an upfield shift, indicating that the bound inhibitor is in the hydrated form, mimicking the transition state or the tetrahedral intermediate in the activation of 5FC. Binding of 5FPy to the E64A mutant enzyme causes a downfield shift, indicating that the bound 5FPy remains in an unhydrated form in the complex with the mutant enzyme) [Wang 2012]
Ki in Saccharomyces cerevisiae: 0.3 mM for p-mercuribenzoate [Ipata 1971]; 0.00086 mM for 5-fluoro-1H-pyrimidin-2-one (wild-type, pH 7.5, temperature not specified in the publication) [Wang 2012]; 1.06 mM for 5-fluoro-1H-pyrimidin-2-one (mutant E64D, pH 7.5, temperature not specified in the publication) [Wang 2012]
KM in Saccharomyces cerevisiae: 2.5 mM for cytosine [Ipata 1971, Ipata 1978]; 2.5 mM for 5-Methylcytosine [Ipata 1971, Ipata 1978]; 1 mM for cytosine (at pH 5,7 and 8) [Balestreri 1973]; 0.117 mM for 5-bromocytosine [Kornblatt 1986]; 1.1 mM for cytosine (at pH 6.4) [Kornblatt 1986]; 1.25 mM for cytosine [Kornblatt 1986]; 1.57 mM for cytosine (at pH 8.4) [Kornblatt 1986]; 1.78 mM for cytosine (at pH 7.4) [Kornblatt 1986]; 0.11 mM for 5-fluorocytosine (pH 7.5, 25°C, transient kinetics) [Yao 2005a]; 0.16 mM for 5-fluorocytosine (pH 7.5, 25°C, steady-state kinetics) [Yao 2005a]; 1.1 mM for cytosine (pH 7.5, 25°C, steady-state kinetics) [Yao 2005a]; 0.068 mM for 5-fluorocytosine (mutant A23L/D92E/V108I/I140L) [Stolworthy 2008]; 0.083 mM for 5-fluorocytosine (wild-type enzyme) [Stolworthy 2008]; 0.14 mM for 5-fluorocytosine (mutant D92E) [Stolworthy 2008]; 0.15 mM for 5-fluorocytosine (mutant A23L/V108I/I140L) [Stolworthy 2008]; 0.47 mM for cytosine (mutant A23L/D92E/V108I/I140L) [Stolworthy 2008]; 0.52 mM for cytosine (mutant A23L/V108I/I140L) [Stolworthy 2008]; 0.57 mM for cytosine (mutant D92E) [Stolworthy 2008]; 1.17 mM for cytosine (wild-type enzyme) [Stolworthy 2008]; 0.33 mM for 5-fluorocytosine (purified hyaluronan binding domain of TSG-6-cytosine deaminase fusion protein, in PBS buffer, pH not specified in the publication, at 37°C) [Park 2009]; 0.51 mM for 5-fluorocytosine (recombinant cytosine deaminase, in PBS buffer, pH not specified in the publication, at 37°C) [Park 2009]; 0.16 mM for 5-fluorocytosine (wild-type, pH 7.5, temperature not specified in the publication) [Wang 2012]; 8-9 mM for 5-fluorocytosine (mutant E64A, pH 7.5, temperature not specified in the publication) [Wang 2012]; 19 mM for 5-fluorocytosine (mutant E64D, pH 7.5, temperature not specified in the publication) [Wang 2012]
kcat in Saccharomyces cerevisiae: 17 s-1 for 5-fluorocytosine (pH 7.5, 25°C, steady-state kinetics) [Yao 2005a]; 21 s-1 for 5-fluorocytosine (pH 7.5, 25°C, transient kinetics) [Yao 2005a]; 91 s-1 for cytosine (pH 7.5, 25°C, steady-state kinetics) [Yao 2005a]; 9.5 s-1 for cytosine (mutant A23L/D92E/V108I/I140L) [Stolworthy 2008]; 9.5 s-1 for 5-fluorocytosine (mutant A23L/D92E/V108I/I140L) [Stolworthy 2008]; 18.8 s-1 for 5-fluorocytosine (wild-type enzyme) [Stolworthy 2008]; 29.5 s-1 for cytosine (mutant D92E) [Stolworthy 2008]; 29.5 s-1 for 5-fluorocytosine (mutant D92E) [Stolworthy 2008]; 31.7 s-1 for cytosine (mutant A23L/V108I/I140L) [Stolworthy 2008]; 31.7 s-1 for 5-fluorocytosine (mutant A23L/V108I/I140L) [Stolworthy 2008]; 170 s-1 for cytosine (wild-type enzyme) [Stolworthy 2008]; 0.00013 s-1 for 5-fluorocytosine (mutant E64A, pH 7.5, temperature not specified in the publication) [Wang 2012]; 0.005 s-1 for 5-fluorocytosine (mutant E64D, pH 7.5, temperature not specified in the publication) [Wang 2012]; 17 s-1 for 5-fluorocytosine (wild-type, pH 7.5, temperature not specified in the publication) [Wang 2012]
kcat/KM in Saccharomyces cerevisiae: 0.0000014 mM-1 s-1 for 5-fluorocytosine (mutant E64A, pH 7.5, temperature not specified in the publication) [Wang 2012]; 0.00026 mM-1 s-1 for 5-fluorocytosine (mutant E64D, pH 7.5, temperature not specified in the publication) [Wang 2012]; 106 mM-1 s-1 for 5-fluorocytosine (wild-type, pH 7.5, temperature not specified in the publication) [Wang 2012]
Specific activity in Saccharomyces cerevisiae: pH-indicator assay for the measurement of the steady-state kinetic parameters of deamination reaction [Yao 2005a]; development of cell lines and animal xenograft models, expression and function of fusion constructs between cytosine deaminase and monomeric DsRed (mDsRed), analyzed by Western blot, flow cytometry, fluorescence microscopy, magnetic resonance spectroscopy, analysis of antitumoral effect of 5-fluorouracil (5-FU) and 5-fluorocytosine (5-FC) in transgenic background, increase of cytosine deaminase enhances the potential of gene-directed enzyme prodrug therapy, conversion of 5-fluorocytosine to 5-fluorouracil analyzed in mice bearing tumor xenografts with the fusion product between cytosine deaminase and monomeric DsRed (R3327-CD/mDsRed) [Xing 2008]; selection and characterization of a human monoclonal antibody in single chain fragment (scFv) format for detection of expression of cytosine deaminase in GDEPT/ADEPT studies, selection and characterization of specific single chain fragment variable (scFv) antibody specific for cytosine deaminase, cytotoxic assay, amino acid sequence of the CDR3 regions of the selected antibody and genetic structure of phage antibody from ETH-2 library determined, human antibody generated by this method to detect cytosine deaminase in routinary laboratory techniques without interfering with its enzymatic function [Mallano 2008]; capability of human adipose tissue-derived mesenchymal stem cells (AT-MSC) as vehicles for gene-directed enzyme prodrug therapy, fusion product of cytosine deaminase derived from yeast in combination with systemic 5-fluorocytosine (5-Fc), expression and antitumoral effects of fusion constructs tested in cell lines and xenograft models, in vivo analysis in immunodeficient mouse model, regression in 89% of tumors achieved, therapeutic cell homing into subcutaneous melanoma and inhibition of tumor growth [Kucerova 2008]
Function in Saccharomyces cerevisiae: physiological function (residues His62, Cys91, and Cys94 are very important in coordinating the zinc cation. The bound water molecule and Glu64 are crucial in the formation of the reactant-metal binding state, the subsequent chemical reaction, and the cleavage of the product-metal binding state. Asn51, Glu64, and Asp155 form hydrogen bonds with the product and block the product from moving away from the protein. Phe114 and Trp152 play a dual role of gating and guiding in the pocket of exit) [Zhao 2017]
Variants in Saccharomyces cerevisiae: co-expression of the uracil phosphoribosyltransferase gene with a chimeric truncated human nerve growth factor receptor/cytosine deaminase fusion gene, using a single retroviral vector, augments cytotoxicity of transduced human T cells exposed to 5-fluorocytosine, for positive selection, overview, construct NG/CDiU expressing UPRT and NG/CD, using a bicistronic message, provides the greatest UPRT activity and killing, reducing the lethal dose of 5-FC sufficient to eradicate 90% of cells [O'Brien 2006]; construction of a fusion gene encoding the extracellular and transmembrane domains of the human nerve growth factor receptor and the cytoplasmic portion of the yeast CD gene [Ou-Yang 2006]; fusion of the HSV-1 tegument protein vp22, as full-length protein and as truncated protein lacking the trafficking residues, to cytosine deaminase and stable expression in 9L tumors confers enhanced bystander effect and increased therapeutic benefit in cancer gene therapy, overview [Lee 2006]; construction of a His6-tagged fusion protein using the yeast cytosine deaminase and a single chain fragment variable human antibody specific for carcinoembryonic antigen, CEA, cell surfaces under control of the lac promoter, the chimeric enzyme shows high affinity for binding to Mel P5 and LoVo melanoma cells and improves tumor-selective prodrug activation, overview [Zamboni 2008]; construction of a fusion gene consisting of the SV40 minimal promoter, nine copies of a hypoxia-responsive element, and the yeast CD gene [Chen 2007]; A23L/D92E/V108I/I140L (construction of superimposed mutants by combining randomly generated single nucleotide mutants with the triple mutant, the superimposed mutant does not show enhanced activity with 5-fluorouracil and negates the effect introduced by the triple substitutions) [Stolworthy 2008]; A23L/I140L (site-directed mutagenesis, the mutant display elevated unfolding temperatures in denaturation experiments and increased half-lives of catalytic activity at elevated temperatures, the mutant cells show an about 30% reduced sensitivity to 5-fluorouracil compared to the wild-type cells) [Stolworthy 2008]; A23L/M93L/V108I/I140L (construction of superimposed mutants by combining randomly generated single nucleotide mutants with the triple mutant, the superimposed mutant does not show enhanced activity with 5-fluorouracil and negates the effect introduced by the triple substitutions) [Stolworthy 2008]; A23L/V108I/I140L (site-directed mutagenesis, display elevated unfolding temperatures in denaturation experiments and increased half-lives of catalytic activity at elevated temperatures, the mutant cells show an about 50% reduced sensitivity to 5-fluorouracil compared to the wild-type cells) [Stolworthy 2008]
Variants in Saccharomyces cerevisiae: A23L/V108I/I140L/I98L (construction of superimposed mutants by combining randomly generated single nucleotide mutants with the triple mutant, the superimposed mutant does not show enhanced activity with 5-fluorouracil and negates the effect introduced by the triple substitutions) [Stolworthy 2008]; D92E (random mutagenesis, the mutation is located at the enzyme's dimer interface, the mutant shows increased thermal stability with elevated Tm values and increased activity half-life compared to the wild-type enzyme, the mutant cells show an about 30% reduced sensitivity to 5-fluorouracil compared to the wild-type cells) [Stolworthy 2008]; to create enzyme variants with increased activity to 5-fluorocytosine, 11 codons within the most conserved region of the enzyme, T83, L84, Y85, T86, L88, S89, D92, M93, T95, G96, and I98 are subjected to regiospecific, partially randomizing mutagenesis, Absolutely conserved residues, T87, P90, C91, and C94, within this same region, assumed to be critical for activity, are omitted from randomization, overview [Stolworthy 2008]; construction of a chimeric bifuntional enzyme comprising cytosine deaminase and uracil phosphoribosyl transferase activities, overview [Maier 2006]; construction of a fusion protein of yeast cytosine deaminase with yeast uracil phosphoribosyltransferase [Fogar 2007]; E64A (the mutant lacks enzyme activity) [Park 2009]; E64A (E64A mutation causes a decrease in kcat of 5 orders of magnitude and an increase in Km of 2 orders of magnitude, resulting in a decrease in kcat/Km of 8 orders of magnitude) [Wang 2012]; E64D (the effect of E64D mutation are slightly milder than the E64A mutation) [Wang 2012]; construction of a fusion protein of fluorocytosine deaminase FCY with the bacterial uracil phosphoribosyl transferase (UPP) gene. The recombinant protein converts the precursor 5-fluorocytosine into 5-fluorouracyl, used in the treatment of a range of cancers. The FCY-UPP gene construct acts in a cell-autonomous manner and can inactivate slow developmental processes like lateral root formation by targeting pericycle cells. The 5-fluorouracil precursor acts systemically the tissular inactivation is reversible, and can be used to synchronize plant responses or to determine cell type-specific functions during different developmental stages [Leonhardt 2019]
Subunits in Saccharomyces cerevisiae: a monomer is a three-layered alpha/beta/alpha structure with a central beta sheet sandwiched on either side by alpha-helices [Ko 2003]; x * 18000-20000, cytosine deaminase, SDS-PAGE, x * 45000-50000, recombinant His6-tagged yeast cytosine deaminase/single chain fragment variable human antibody fusion protein, SDS-PAGE [Zamboni 2008]; homodimer (2 * 19000, theoretical value) [Park 2009]
Molecular weight in Saccharomyces cerevisiae: 34000 Da (gel filtration) [Ipata 1971]; 34000 Da [Sakai 1975a, Sakai 1975b, Ipata 1978, Yu 1991]; 41000 Da [Yu 1991]; 19000 Da (2 * 19000, theoretical value) [Park 2009]; 29000 Da (gel filtration) [Park 2009]
pH optimum in Saccharomyces cerevisiae: 7 [Ipata 1971, Yu 1976a, Yu 1991]; 7-7.4 [Holldorf 1974]; 6.5 [Ipata 1978]; 7.5 (assay at) [Stolworthy 2008, Wang 2012]
Temperature optimum in Saccharomyces cerevisiae: 37 °C (in vivo assay at) [Ou-Yang 2006, Zamboni 2008, Stolworthy 2008]; 37 °C (assay at) [Chen 2007]
pH stability in Saccharomyces cerevisiae: 5-9 (stable in this range at 4°C for at least 48 h) [Ipata 1971]
Thermal stability in Saccharomyces cerevisiae: 37 °C (the hyaluronan binding domain of tumor necrosis factor alpha-stimulated gene-6-cytosine deaminase fusion protein retains 20% of its initial enzyme activity after 24 h, 12% after 48 h, and 6% after 124 h at 37°C. In contrast, the activity of cytosine deaminase decreases rapidly at 37°C, and retains only about 5% of initial activity after 24 h) [Park 2009]; 42 °C (the melting temperature of cytosine deaminase is at 42°C) [Park 2009]
Storage in Saccharomyces cerevisiae: 4°C, stable in the pH-range 5-9 for at least 48 h [Ipata 1971, Ipata 1978]; -15°C stable for several months [Holldorf 1974]
Crystal structure in Saccharomyces cerevisiae: purified recombinant wild-type and selenomethionine-labeled enzymes in 10% 2-propanol, 20% PEG 4000, 0.1 M Na HEPES, pH 7.5, at 4°C and at 22°C by hanging drop vapour diffusion method, 0.002 ml of both reservoir and protein solution are mixed in presence of 2-hydroxypyrimidine, 3-5 days to 1-2 weeks at 22°C, micro-seeding, X-ray diffraction structure determination and analysis at beyond 1.5 A resolution [Hsu 2003]; crystallization strategy named microseed matrix screening, differential chelation pattern of cations by acidic surfaces of proteins within crystal lattice as a critical parameter of crystal nucleation and growth [Ireton 2004]; molecular dynamics simulation of free enzyme and in complex with cytosine, uracil and reaction intermediates [Yao 2005b]; the crystal structure of cytosine deaminase combined with the substrate uracil, PDB ID code: 1P6O, optimization in the water solvent at the ONIOM molecular dynamics study, overview [Matsubara 2008]; recombinant A23L/D92E/V108I/I140L mutant bound to the transition state analogue, hanging drop vapour diffusion method, 2 days, crystals are soaked for 20 min in a mother liquor solution containing 2-hydroxypyrimidine concentrated 1.2:1 relative to protein, after soaking, the crystals are immediately transferred briefly to a cryo-buffer containing the 2-hydroxypyrimidine mother liquor plus 25% DMSO, X-ray diffraction structure determination and analysis at 2.3 A resolution, modelling and molecular replacement [Stolworthy 2008]; PDB ID 1UAQ, structure analysis and comparison to the quantum mechanical/molecular mechanical molecular dynamics simulation model, overview [Xu 2007]
Cloning in Saccharomyces cerevisiae: FCY1 gene cloned and characterized [Erbs 1997]; expression as His-tagged enzyme in Escherichia coli strain BL21 and as selenomethionine-labeled enzyme in strain B834 [Hsu 2003]; expression vector with cytosine deaminase fused to monomeric DsRed (mDsRed), expression vector contains immediate early promoter of cytomegalovirus (CMV) and a hygromycin B resistance gene, transient transfection of COS-7 cells [Xing 2008]; expression of the fusion gene encoding the extracellular and transmembrane domains of the human nerve growth factor receptor and the cytoplasmic portion of the yeast CD gene in murine 4T1 breast carcinoma cells as cytosolic protein, which renders the cells highly sensitive to treatment by 5-fluorocytosine prodrug [Ou-Yang 2006]; expression of the His6-tagged yeast cytosine deaminase/single chain fragment variable human antibody fusion protein in Escherichia coli as soluble protein [Zamboni 2008]; expression of the enzyme cloned in a construct comprising an SV40 minimal promoter and nine copies of a hypoxia-responsive element in Y87-1 and Y87-2 cells confering the 5-fluorocytosine hydrolyzing activity to the transformed cells, negative control are Z87 and U-87 MG cells, overview [Chen 2007]; expression of wild-type and mutant enzymes in Escherichia coli enzyme-deficient strain GIA39(DE3), genetic complementation assays, construction of mammalian expression vectors, overview [Stolworthy 2008]; expression of the chimeric mutant cytosine deaminase/uracil phosphoribosyl transferase in Plasmodium falciparum, negative selection with 5-fluorocytosine [Maier 2006]; expression as fusion protein with uracil phosphoribosyltransferase in human pancreatic and colorectal cancer cell lines AsPC1, BxPC3, CaPan1, MIA PaCa2, Panc1, and HT-29, overview [Fogar 2007]; expression in Escherichia coli TG1, pQE30Xa plasmid [Mallano 2008]; stable transduction of human mesenchymal stem cells derived from adipose tissue (AT-MAS) with retroviral pST2 vector bearing yeast fusion cytosine deaminase, GP+E-86 cells and GP+envAM12 used as retroviral packaging mouse cell line, NIH-3T3 mouse fibroblast cells used for titration of viral inoculum [Kucerova 2008]; expressed in Escherichia coli BL21-Codon Plus (DE3)-RIPL cells [Park 2009]
Purification in Saccharomyces cerevisiae: partially [Ipata 1971, Sakai 1975a, Yu 1998]; recombinant His6-tagged yeast cytosine deaminase/single chain fragment variable human antibody fusion protein from Escherichia coli by nickel affinity chromatography [Zamboni 2008]; gel filtration, SDS-PAGE [Mallano 2008]; Ni2+-NTA column chromatography [Park 2009]

References:
[Ipata 1971] Ipata, P.L.; Marmocchi, F.; Magni, G.; Felicioli, R.; Polidoro, G. Baker's yeast cytosine deaminase. Some enzymic properties and allosteric inhibition by nucleosides and nucleotides (1971), Biochemistry, 10, 4270-4276.
[Balestreri 1973] Balestreri, E.; Felicioli, R.A.; Ipata, P.L. The effect of pH on the alosteric properties of baker's yeast cytosine deaminase (1973), Biochim. Biophys. Acta, 293, 443-448.
[Holldorf 1974] Holldorf, A.W. Cytosine (1974), Methods Enzym. Anal. , 3rd Ed. (Bergmeyer, H. U. , ed. ), 3, 1964-1966.
[Sakai 1975a] Sakai, T.; Yu, T.; Tabe, H.; Omata, S. Purification of cytosine deaminase from Serratia marcescens (1975), Agric. Biol. Chem., 39, 1623-1629.
[Sakai 1975b] Sakai, T.; Yu, T.; Taniguchi, K.; Omata, S. Purification of cytosine deaminase from Pseudomonas aureofaciens (1975), Agric. Biol. Chem., 39, 2015-2020.
[Yu 1976a] Yu, T.; Sakai, T.; Omata, S. Kinetic properties of cytosine deaminase from Serratia marcescens (1976), Agric. Biol. Chem., 40, 543-549.
[Ipata 1978] Ipata, P.L.; Cercignani, G. Cytosine and cytidine deaminase from yeast (1978), Methods Enzymol., 51, 394-401.
[West 1982] West, T.P.; Shanley, M.S.; O'Donovan, G.A. Purification and some properties of cytosine deaminase from Salmonella typhimurium (1982), Biochim. Biophys. Acta, 791, 251-258.
[West 1988] West, T.P. Effect of pyrophosphate and orotidine monophosphate on cytosine deaminase regulatory properties (1988), Experientia, 41, 1563-1564.
[Kornblatt 1986] Kornblatt, M.J.; Tee, O.S. Inhibition of yeast cytosine deaminase by 5-bromo-2-pyrimidinone and its covalent hydrate (1986), Eur. J. Biochem., 756, 297-300.
[Katsuragi 1986b] Katsuragi, T.; Sakai, T.; Matsumoto, K.; Tonomura, K. Cytosine deaminase from Escherichia coli-production, purification and some characteristics (1986), Agric. Biol. Chem., 50, 1721-1730.
[Yu 1991] Yu, T.S.; Kim, J.K.; Kasuragi, T.; Sakai, T.; Tonomura, K. Purification and properties of cytosine deaminase from Aspergillus fumigatus (1991), J. Ferment. Bioeng., 72, 266-269.
[Erbs 1997] Erbs, P.; Exinger, F.; Jund, R. Characterization of the Saccharomyces cerevisiae FCY1 gene encoding cytosine deaminase and its homologue FCA1 of Candida albicans (1997), Curr. Genet., 31, 1-6.
[Yu 1998] Yu, T.S.; Kim, J.; Kim, H.S. Chemical modification of cytosine deaminase from Aspergillus fumigatus (1998), J. Microbiol., 36, 39-42.
[Kim 1998] Kim, T.H.; Yu, T.S. Chemical modification of extracellular cytosine deaminase from Chromobacterium violaceum YK 391 (1998), J. Microbiol. Biotechnol., 8, 581-587.
[Hsu 2003] Hsu, Y.H.; Hu, C.Y.; Lin, J.J.; Liaw, S.H. Crystallization and preliminary crystallographic analysis of yeast cytosine deaminase (2003), Acta Crystallogr. Sect. D, 59, 950-952.
[Ko 2003] Ko, T.P.; Lin, J.J.; Hu, C.Y.; Hsu, Y.H.; Wang, A.H.; Liaw, S.H. Crystal structure of yeast cytosine deaminase. Insights into enzyme mechanism and evolution (2003), J. Biol. Chem., 278, 19111-19117.
[Ireton 2004] Ireton, G.C.; Stoddard, B.L. Microseed matrix screening to improve crystals of yeast cytosine deaminase. [Erratum to document cited in CA141:019564] (2004), Acta Crystallogr. Sect. D, D60, 801.
[Yao 2005a] Yao, L.; Li, Y.; Wu, Y.; Liu, A.; Yan, H. Product release is rate-limiting in the activation of the prodrug 5-fluorocytosine by yeast cytosine deaminase (2005), Biochemistry, 44, 5940-5947.
[Yao 2005b] Yao, L.; Sklenak, S.; Yan, H.; Cukier, R.I. A molecular dynamics exploration of the catalytic mechanism of yeast cytosine deaminase (2005), J. Phys. Chem. B, 109, 7500-7510.
[O'Brien 2006] O'Brien, T.A.; Tuong, D.T.; Basso, L.M.; McIvor, R.S.; Orchard, P.J. Coexpression of the uracil phosphoribosyltransferase gene with a chimeric human nerve growth factor receptor/cytosine deaminase fusion gene, using a single retroviral vector, augments cytotoxicity of transduced human T cells exposed to 5-fluorocytosine (2006), Hum. Gene Ther., 17, 518-530.
[Xing 2008] Xing, L.; Deng, X.; Kotedia, K.; Ackerstaff, E.; Ponomarev, V.; Clifton Ling, C.; Koutcher, J.A.; Li, G.C. Non-invasive molecular and functional imaging of cytosine deaminase and uracil phosphoribosyltransferase fused with red fluorescence protein (2008), Acta Oncol., 47, 1211-1220.
[Yao 2007] Yao, L.; Yan, H.; Cukier, R.I. A molecular dynamics study of the ligand release path in yeast cytosine deaminase (2007), Biophys. J., 92, 2301-2310.
[Ou-Yang 2006] Ou-Yang, F.; Lan, K.L.; Chen, C.T.; Liu, J.C.; Weng, C.L.; Chou, C.K.; Xie, X.; Hung, J.Y.; Wei, Y.; Hortobagyi, G.N.; Hung, M.C. Endostatin-cytosine deaminase fusion protein suppresses tumor growth by targeting neovascular endothelial cells (2006), Cancer Res., 66, 378-384.
[Lee 2006] Lee, K.C.; Hamstra, D.A.; Bullarayasamudram, S.; Bhojani, M.S.; Moffat, B.A.; Dornfeld, K.J.; Ross, B.D.; Rehemtulla, A. Fusion of the HSV-1 tegument protein vp22 to cytosine deaminase confers enhanced bystander effect and increased therapeutic benefit (2006), Gene Ther., 13, 127-137.
[Zamboni 2008] Zamboni, S.; Mallano, A.; Flego, M.; Ascione, A.; Dupuis, M.L.; Gellini, M.; Barca, S.; Cianfriglia, M. Genetic construction, expression, and characterization of a single chain anti-CEA antibody fused to cytosine deaminase from yeast (2008), Int. J. Oncol., 32, 1245-1251.
[Chen 2007] Chen, J.K.; Hu, L.J.; Wang, D.; Lamborn, K.R.; Deen, D.F. Cytosine deaminase/5-fluorocytosine exposure induces bystander and radiosensitization effects in hypoxic glioblastoma cells in vitro (2007), Int. J. Radiat. Oncol. Biol. Phys., 67, 1538-1547.
[Matsubara 2008] Matsubara, T.; Dupuis, M.; Aida, M. An insight into the environmental effects of the pocket of the active site of the enzyme. Ab initio ONIOM-molecular dynamics (MD) study on cytosine deaminase (2008), J. Comput. Chem., 29, 458-465.
[Stolworthy 2008] Stolworthy, T.S.; Korkegian, A.M.; Willmon, C.L.; Ardiani, A.; Cundiff, J.; Stoddard, B.L.; Black, M.E. Yeast cytosine deaminase mutants with increased thermostability impart sensitivity to 5-fluorocytosine (2008), J. Mol. Biol., 377, 854-869.
[Yao 2006] Yao, L.; Yan, H.; Cukier, R.I. A combined ONIOM quantum chemical-molecular dynamics study of zinc-uracil bond breaking in yeast cytosine deaminase (2006), J. Phys. Chem. B, 110, 26320-26326.
[Xu 2007] Xu, Q.; Guo, H.; Gorin, A.; Guo, H. Stabilization of a transition-state analogue at the active site of yeast cytosine deaminase: importance of proton transfers (2007), J. Phys. Chem. B, 111, 6501-6506.
[Maier 2006] Maier, A.G.; Braks, J.A.; Waters, A.P.; Cowman, A.F. Negative selection using yeast cytosine deaminase/uracil phosphoribosyl transferase in Plasmodium falciparum for targeted gene deletion by double crossover recombination (2006), Mol. Biochem. Parasitol., 150, 118-121.
[Fogar 2007] Fogar, P.; Navaglia, F.; Basso, D.; Greco, E.; Zambon, C.F.; Fadi, E.; Falda, A.; Stranges, A.; Vannozzi, F.; Danesi, R.; Pedrazzoli, S.; Plebani, M. Suicide gene therapy with the yeast fusion gene cytosine deaminase/uracil phosphoribosyltransferase is not enough for pancreatic cancer (2007), Pancreas, 35, 224-231.
[Mallano 2008] Mallano, A.; Zamboni, S.; Carpinelli, G.; Santoro, F.; Flego, M.; Ascione, A.; Gellini, M.; Tombesi, M.; Podo, F.; Cianfriglia, M. Generation and characterization of a human single-chain fragment variable (scFv) antibody against cytosine deaminase from yeast (2008), BMC Biotechnol., 8, 68.
[Kucerova 2008] Kucerova, L.; Matuskova, M.; Pastorakova, A.; Tyciakova, S.; Jakubikova, J.; Bohovic, R.; Altanerova, V.; Altaner, C. Cytosine deaminase expressing human mesenchymal stem cells mediated tumour regression in melanoma bearing mice (2008), J. Gene Med., 10, 1071-1082.
[Park 2009] Park, J.I.; Cao, L.; Platt, V.M.; Huang, Z.; Stull, R.A.; Dy, E.E.; Sperinde, J.J.; Yokoyama, J.S.; Szoka, F.C. Antitumor therapy mediated by 5-fluorocytosine and a recombinant fusion protein containing TSG-6 hyaluronan binding domain and yeast cytosine deaminase (2009), Mol. Pharm., 6, 801-812.
[Wang 2012] Wang, J.; Sklenak, S.; Liu, A.; Felczak, K.; Wu, Y.; Li, Y.; Yan, H. Role of glutamate 64 in the activation of the prodrug 5-fluorocytosine by yeast cytosine deaminase (2012), Biochemistry, 51, 475-486.
[Kucerova 2011] Kucerova, L.; Matuskova, M.; Hlubinova, K.; Bohovic, R.; Feketeova, L.; Janega, P.; Babal, P.; Poturnajova, M. Bystander cytotoxicity in human medullary thyroid carcinoma cells mediated by fusion yeast cytosine deaminase and 5-fluorocytosine (2011), Cancer Lett., 311, 101-112.
[Zhao 2017] Zhao, Y.; She, N.; Zhang, X.; Wang, C.; Mo, Y. Product release mechanism and the complete enzyme catalysis cycle in yeast cytosine deaminase (yCD) A computational study (2017), Biochim. Biophys. Acta, 1865, 1020-1029 .
[Blacklock 2018] Blacklock, K.M.; Yachnin, B.J.; Woolley, G.A.; Khare, S.D. Computational design of a photocontrolled cytosine deaminase (2018), J. Am. Chem. Soc., 140, 14-17 .
[Leonhardt 2019] Leonhardt, N.; Divol, F.; Chiarenza, S.; Deschamps, S.; Renaud, J.; Giacalone, C.; Laurent, N.; Berthome, R.; Peret, B. Tissue-specific inactivation by cytosine deaminase/uracil phosphoribosyl transferase as a tool to study plant biology (2019), Plant J., 101, 731-741 .